MRPL17
Organism: Homo sapiens
Identifier: Q9NRX2
Protein name: Large ribosomal subunit protein bL17m

Regulation collected from pathway and interaction resources:
- CTCF (Transcriptional repressor CTCF) induces transcription of MRPL17 [DoRothEA-A, ENCODE-proximal, ORegAnno, PAZAR, DoRothEA confidence A; PMID 22951020]

Intercellular roles and location: intracellular